# PHOX2B
Organism: Homo sapiens
Identifier: Q99453
Protein name: Paired mesoderm homeobox protein 2B

Regulation collected from pathway and interaction resources:
TRIM11 (E3 ubiquitin-protein ligase TRIM11) inhibits PHOX2B [SIGNOR; PMID 22307522]
PHOX2B (Paired mesoderm homeobox protein 2B) induces transcription of PHOX2B [ExTRI, GOA, HTRI, HTRIdb, PAZAR, TFactS, DoRothEA confidence D; PMID 10395798, 16144830, 16280598, 23103552]
SOX10 (Transcription factor SOX-10) represses transcription of PHOX2B [ExTRI, NTNU.Curated; PMID 23555309]
TWIST1 (Twist-related protein 1) represses transcription of PHOX2B [ExTRI, NTNU.Curated; PMID 23555309]
hsa-miR-99b-5p targets the mRNA of PHOX2B [miRTarBase; PMID 34998954]

Intercellular roles and location: intracellular